Automatic matches of the figure's words to Homo sapiens gene names (unchecked): MEOX2, COL18A1, ITGA6, IGFBP2, TGFB1, MMP11, RCAN1, F11R, GATA2, MTUS1, FGF10, SMAD1, SEMA3F, BMP4, HMMR, SHC3, ANXA3, CNN1, PERP, GREM2, ITGAV, CP, MBD1, PAX3, BMPR1A, ETS1, MEIS1, MEOX1, FGFR2, TBX5, SHH
Automatic matches of the figure's words to Mus musculus gene names (unchecked): Meox2, Col18a1, Itga6, Igfbp2, Tgfb1, Mmp11, Rcan1, F11r, Gata2, Mtus1, bd, Fgf10, Smad1, Sema3f, Bmp4, Hmmr, Shc3, Anxa3, Cnn1, Perp, Grem2, Itgav, Cp, Mbd1, Tag, Pax3, Bmpr1a, Ets1, Fgf2, Meis1, Meox1, Fgfr2, Tbx5, Fgf8, Shh, Os

Caption: (A) Ingenuity Pathway Analysis (IPA) was used to generate gene interaction network in progressive IPF. This network contains four developmental genes of interest (FGF-10, BMP-4, Meox2, HOxA2; ). Transcriptional information was projected onto the interaction map such that up-regulated genes are depicted in shades of red and down-regulated genes are in shades of green. (B) Shortest path gene interaction network of growth factors (FGF-10 and BMP-4) and transcription regulators (Meox2 and HoxA2). IPA was used to generate this network using their Path Explorer filter which calculates the shortest path between these genes. Blue lines mark the genes found in the canonical transforming growth factor-β (TGF-β) and sonic hedgehog (SHH) signaling; whereas, orange lines indicate genes found to be involved in lung development.
Paper: Developmental Reprogramming in Mesenchymal Stromal Cells of Human Subjects with Idiopathic Pulmonary Fibrosis. Diptiman Chanda, et al. Sci Rep. 2016;6:37445. PMC5116673, F3
Pathway figure: Developmental Reprogramming in Mesenchymal Stromal Cells of Human Subjects with Idiopathic Pulmonary Fibrosis
